ZC2HC1B (Homo sapiens): relations recorded in Comparative Toxicogenomics Database

ZC2HC1B is affected by Aflatoxin B2 alpha [PMID 30157460]; benzo[a]pyrene [PMID 27901495, 30157460]; benzo[e]pyrene [PMID 30157460]; methapyrilene [PMID 30157460]; nickel atom [PMID 24768652, 25583101].